RHEA:65532: 2-methylbutan-1-ol + hexanoyl-CoA = 2-methylbutyl hexanoate + CoA

Left side:
- 2-methylbutan-1-ol: CHEBI:48945; formula C5H12O, charge 0; SMILES CCC(C)CO
- hexanoyl-CoA [hexanoyl-CoA(4−)]: CHEBI:62620; formula C27H42N7O17P3S, charge -4; SMILES CCCCCC(=O)SCCNC(=O)CCNC(=O)[C@H](O)C(C)(C)COP(=O)([O-])OP(=O)([O-])OC[C@H]1O[C@@H](n2cnc3c(N)ncnc32)[C@H](O)[C@@H]1OP(=O)([O-])[O-]
Right side:
- 2-methylbutyl hexanoate: CHEBI:156542; formula C11H22O2, charge 0; SMILES CCCCCC(=O)OCC(C)CC
- CoA [coenzyme A(4−)]: CHEBI:57287; formula C21H32N7O16P3S, charge -4; SMILES CC(C)(COP(=O)([O-])OP(=O)([O-])OC[C@H]1O[C@@H](n2cnc3c(N)ncnc32)[C@H](O)[C@@H]1OP(=O)([O-])[O-])[C@@H](O)C(=O)NCCC(=O)NCCS
Reaction SMILES (left to right): CCC(C)CO.CCCCCC(=O)SCCNC(=O)CCNC(=O)[C@H](O)C(C)(C)COP(=O)([O-])OP(=O)([O-])OC[C@H]1O[C@@H](N2C=NC3=C2N=CN=C3N)[C@H](O)[C@@H]1OP(=O)([O-])[O-]>>CCCCCC(=O)OCC(C)CC.CC(C)(COP(=O)([O-])OP(=O)([O-])OC[C@H]1O[C@@H](N2C=NC3=C2N=CN=C3N)[C@H](O)[C@@H]1OP(=O)([O-])[O-])[C@@H](O)C(=O)NCCC(=O)NCCS
Status: approved, chemically balanced.

Enzymes curated in Swiss-Prot (1 proteins, 1 organisms):
- Malus domestica (Apple) (Pyrus malus): AAT1RGA, Alcohol acyl transferase 1 allele RGa (Q64FJ6; physiological direction left-to-right; experimental; PMID:15955071)

Literature: PMID:15955071
